Pathway: pyruvate fermentation to lactate
Organism: Sphyraena idiastes (Pelican barracuda)

Class: Fermentation

Sub-pathway: (S)-lactate from pyruvate
Step 1 of 1: L-lactate dehydrogenase A chain, gene ldha, UniProt O13277, EC 1.1.1.27
  (S)-lactate + NAD(+) <=> pyruvate + NADH + H(+) [RHEA:23444]
  Location: Cytoplasm
  Function: Interconverts simultaneously and stereospecifically pyruvate and lactate with concomitant interconversion of NADH and NAD(+).
  Evidence for the pathway: by similarity
